Mechanisms Underlying Influence of Bioelectricity in Development
Mechanisms Underlying Influence of Bioelectricity in Development. Laura Faith George, et al. Front Cell Dev Biol. 2022;10:772230. PMC8883286, F4

Schematic of potential mechanism by which ion channels may regulate BMP signaling. Irk2, SERCA, and Orai have all been implicated in BMP signaling, but other channels are likely involved as well. A suggested hypothesis is that these ion channels regulate depolarization events that in turn regulate the release of BMP containing vesicles. This regulated release of BMP further regulates BMP pathway activity downstream by modulating the availability of morphogen levels.
